Caption: Overview of the effects of SCFAs in Alzheimer's disease. SCFAs from the gut microbiota enter the CNS by crossing the blood-brain barrier. They act on neurons to promote neuronal repair and regeneration through upregulation of the CREB/BDNF signaling pathway and expression of memory-consolidation genes. In addition, the secretion of inflammatory factors is reduced by inhibiting the MAPK, NF-κB, and other pathways in disease-related microglia and astrocytes with proinflammatory effects. SCFAs also participate in the pathological regulation of Aβ and tau proteins, ultimately ameliorating cognitive impairment in AD. CREB, cyclic-AMP response element binding protein; BDNF, brain-derived neurotrophic factor; NF-κB, nuclear factor-κB; MAPK, mitogen-activated protein kinase
Paper: Mechanisms of Short-Chain Fatty Acids Derived from Gut Microbiota in Alzheimer's Disease. Xiao-hang Qian, et al. Aging Dis. 2022 Jul 11;13(4):1252-1266. PMC9286902, F2
Pathway figure: Short-Chain Fatty Acids Derived from Gut Microbiota in Alzheimer's Disease
